Jerby2010_Liver_Metabolism (BioModels MODEL1009150002): Lysine Metabolism
Organism: an unnamed organism
12 reactions and 10 genes.

- H2O + H+ + 2,3,4,5-Tetrahydropyridine-2-carboxylate => L-2-Aminoadipate 6-semialdehyde in the cytoplasm. AAPSAS, no gene assigned.
- L-2-Aminoadipate 6-semialdehyde + H2O + NAD+ => L-2-Aminoadipate + 2 H+ + NADH in the cytoplasm. L-aminoadipate-semialdehyde dehydrogenase (NADH) (EC 1.2.1.31), no gene assigned.
- L-2-Aminoadipate [cytoplasm] + 2-Oxoglutarate [mitochondrion] <=> L-2-Aminoadipate [mitochondrion] + 2-Oxoglutarate [cytoplasm]. L-2-aminoadipate shuttle (cytosol/mitochondria), encoded by 89874.1.
- L-2-Aminoadipate + 2-Oxoglutarate => 2-Oxoadipate + L-Glutamate in the cytoplasm. 2-aminoadipate transaminase, irreversible, encoded by (51166.1) or (51166.2).
- 2-Oxoglutarate + H+ + L-Lysine + NADPH => H2O + NADP+ + L-Saccharopine in the mitochondrion. saccharopine dehydrogenase (NADP, L-lysine forming), mitochondrial (EC 1.5.1.8), encoded by 10157.1.
- H2O + NADP+ + L-Saccharopine => L-2-Aminoadipate 6-semialdehyde + L-Glutamate + H+ + NADPH in the mitochondrion. saccharopine dehydrogenase (NAD, L-glutamate forming), mitochondrial (EC 1.5.1.10, 1.5.1.9), encoded by 10157.1.
- L-2-Aminoadipate 6-semialdehyde + H2O + NAD+ => L-2-Aminoadipate + 2 H+ + NADH in the mitochondrion. L-aminoadipate-semialdehyde dehydrogenase (NADH), mitochondrial (EC 1.2.1.31), no gene assigned.
- 2-Oxoadipate + CoA + NAD+ => CO2 + Glutaryl-CoA + NADH in the mitochondrion. 2-Oxoadipate:lipoamde 2-oxidoreductase(decarboxylating and acceptor-succinylating) (mitochondria) (EC 1.2.1.52, 1.2.4.2, 1.8.1.4), encoded by (4967.1) and (1738.1 and 8050.1) and (1743.1) or (4967.2) and (1738.1 and 8050.1) and (1743.1).
- H2O + L-Lysine + O2 => 6-Amino-2-oxohexanoate + Hydrogen peroxide + Ammonium in the peroxisome. L-lysine oxidase, peroxisomal (EC 1.4.3.14), no gene assigned.
- 6-Amino-2-oxohexanoate => delta1-Piperideine-2-carboxylate + H2O in the peroxisome. PPD2CSPp, no gene assigned.
- delta1-Piperideine-2-carboxylate + H+ + NADH => L-Pipecolate + NAD+ in the peroxisome. delta1-piperideine-2-carboxylate reductase, perixosomal (EC 1.5.1.1, 1.5.1.21), no gene assigned.
- L-Pipecolate + O2 => Hydrogen peroxide + H+ + 2,3,4,5-Tetrahydropyridine-2-carboxylate in the peroxisome. L-pipecolate oxidase, peroxisomal (EC 1.5.3.7), encoded by 51268.1.